Relations of Homo sapiens NRK in Comparative Toxicogenomics Database, through Pathway Commons
Pathway Commons computed the links between genes from records about chemicals. Many just mean that two genes share a chemical or a treatment in the cited papers.

NRK has its expression controlled by NOG [PMID 27188386].
NRK has its state changed by CXCL8 [PMID 25435355, 28238931]; HSPA1A [PMID 25435355, 31730894].
NRK is affected by 4,4'-sulfonyldiphenol [PMID 31601247]; all-trans-retinoic acid [PMID 21934132]; aristolochic acid A [PMID 33212167]; benzo[a]pyrene [PMID 25435355, 27901495]; bisphenol A [PMID 25181051, 29275510, 31601247]; dioxygen [PMID 24236059]; dorsomorphin [PMID 27188386]; entinostat [PMID 26272509, 27188386]; fulvestrant [PMID 31601247]; geldanamycin [PMID 26705709]; mercury dibromide [PMID 27188386]; nickel atom [PMID 25583101]; panobinostat [PMID 27188386]; phenylmercury acetate [PMID 26272509, 27188386]; potassium chromate [PMID 22714537]; potassium dichromate [PMID 23718831]; sunitinib [PMID 31533062]; trichostatin A [PMID 24935251]; valproic acid [PMID 23179753, 24383497, 24896083, 24935251, 26272509, 27188386 and 1 more].